Impact of DNA damage pathways on improving anticancer efficiency and reducing systemic drug resistance
Multi-Pathway Study for Oxaliplatin Resistance Reduction. Tong Ye, et al. Curr Issues Mol Biol. 2025 Mar;47(3). PMC11941373, F7

Impact of DNA damage pathways on improving anticancer efficiency and reducing systemic drug resistance. Created using BioGDP.com [35]

Automatic matches of the figure's words to Homo sapiens gene names (unchecked): ATM, BRCA1, RAD51
